tributyltin
Bos taurus, Comparative Toxicogenomics Database, MeSH C011559

Tributyltin results in increased expression of mRNA:
- ABCA1, STAR (PMID 31006824)
